A biochemical reaction

Equation
2 Ferrocytochrome + Nitrate <=> 2 Ferricytochrome + Nitrite + H2O

Compounds
  H2O (C00001, H2O)
  Nitrite (C00088, HNO2)
  Nitrate (C00244, HNO3)
  Ferricytochrome (C00923)
  Ferrocytochrome (C00924)

Substrate-product pairs
  Nitrite / Nitrate (RC02812)

Pathways
  Nitrogen metabolism (map00910)
  Metabolic pathways (map01100)
  Nitrogen cycle (map01310)

Modules
  Denitrification, nitrate => nitrogen (M00529)
  Dissimilatory nitrate reduction, nitrate => ammonia (M00530)

Name of this reaction: ferrocytochrome:nitrate oxidoreductase
KEGG reaction R03071

Enzymes
  1.7.99.5 Deleted entry (EC 1.9.6.1)

Orthologs
  nitrate reductase (cytochrome) (napA, K02567): E. coli napA

Comment
  nitrate reductase (cytochrome)

Cross-references
  RHEA: 12912
